Pathway figure: Summary of the origins of the two-carbon unit in the biosynthesis
Paper: Hijacking a hydroxyethyl unit from a central metabolic ketose into a nonribosomal peptide assembly line. Chao Peng, et al. Proc Natl Acad Sci U S A. 2012 May 29;109(22):8540-8545. PMC3365175, F6

Caption: Summary of the origins of the two-carbon unit in the biosynthesis. (A) YerE catalyzed the attachment of the C2 branched chain onto sugar from pyruvate by a ThDP-dependent decarboxylation process. (B) A hydroxymalonyl-ACP derived from the glycolytic pathway as an extender unit for PKS involved in the biosynthesis of zwittermicin. (C) A unique NRPS extender unit derived from ketose phosphates through (α,β-dihydroxyethyl)-ThDP and a lipoyl group-tethered ester intermediate catalyzed by the TKase-ACP platform in the context of NDM and QNC biosynthesis.
